The functionality of PARP and NAD in stress signaling
Silencing of poly(ADP-ribose) polymerase in plants alters abiotic stress signal transduction. Sandy Vanderauwera, et al. Proc Natl Acad Sci U S A. 2007 Sep 18;104(38):15150-15155. PMC1986628, F3

Model for the functionality of PARP and NAD in stress signaling. Stress provokes an increase of NAD+ in hpAtPARP2 plants. By the action of the ADP-ribosyl cyclase, NAD+ might be converted to cADPR. Repetitive Ca2+ peaks trigger the biosynthesis of ABA, activating ABA-responsive and stress-protective genes. In addition, ABA could positively regulate the activity of ADP-ribosyl cyclase, providing a relay mechanism that might amplify the original cADPR signal. Other pathways possibly involved in mediating stress tolerance are indicated in gray. The relative contribution of each pathway to the final stress tolerance is not known and might depend on the nature and severity of the stress.

Candidate Homo sapiens genes, from OCR of the figure and alias matching: PARP4, TIPARP, PARP9, PARP11, PARP12, TNKS2, TNKS, PARP3, PARP10, PARP1, PARP14, PARP16, PARP15, PARP2, PARP6, PARP8
